# STT3A deficiency in N-glycan precursor biosynthesis
KEGG network element N00654, Homo sapiens
Type: Variant

## Definition
G00007+Glc-P-Dol -- ALG6 >> ALG8 >> ALG10 >> STT3A*

## Steps
1. G00007+Glc-P-Dol ((GlcNAc)2 (Man)9 (PP-Dol)1+Dolichyl beta-D-glucosyl phosphate) is processed by ALG6, then ALG8, then ALG10 (ALG10, ALG10B).
2. The mutant STT3A* fails to act on the product of ALG10.

## Variants
* 3703v1  STT3A deficiency

## Metabolites
* G00007
* Dolichyl beta-D-glucosyl phosphate (C01246)

## Genes
* ALG6; ALG6, alpha-1,3-glucosyltransferase (GeneID 29929)
* ALG8; ALG8, alpha-1,3-glucosyltransferase (GeneID 79053)
* ALG10; ALG10, alpha-1,2-glucosyltransferase (GeneID 84920)
* ALG10B; ALG10B, alpha-1,2-glucosyltransferase (GeneID 144245)
* STT3A; STT3A, catalytic subunit of the oligosaccharyltransferase complex (GeneID 3703)

## Network maps
* N-Glycan biosynthesis (nt06015)

## Pathways
* N-Glycan biosynthesis (hsa00510)

## Diseases
* Congenital disorders of glycosylation type I (H00118)

## References
* Shrimal S et al. Mutations in STT3A and STT3B cause two congenital disorders of glycosylation. Hum Mol Genet 22:4638-45 (2013) doi:10.1093/hmg/ddt312
